Organism: Homo sapiens

Regulation collected from pathway and interaction resources:
HTT (Huntingtin) acts on [this gene product] [HINT, HPRD, IntAct, Lit-BM-17, SPIKE; PMID 8702625, 9700202, 17500595, 23275563, 32814053, 16713569]
MYC (Myc proto-oncogene protein) activates [this gene product] [SPIKE; PMID 17093053]
RPS27A+UBA1 complex activates [this gene product] [SIGNOR; PMID 34199813]
RPS27A+UBA6 complex activates [this gene product] [SIGNOR; PMID 34199813]
UBA1+UBA52 complex activates [this gene product] [SIGNOR; PMID 34199813]
UBA1+UBB complex activates [this gene product] [SIGNOR; PMID 34199813]
UBA1+UBC complex activates [this gene product] [SIGNOR; PMID 34199813]
UBA52+UBA6 complex activates [this gene product] [SIGNOR; PMID 34199813]
UBA6+UBB complex activates [this gene product] [SIGNOR; PMID 34199813]
UBA6+UBC complex activates [this gene product] [SIGNOR; PMID 34199813]
FOXP3 (Forkhead box protein P3) regulates transcription of [this gene product] [HTRIdb; PMID 20554955]
Small molecules without a cited paper, each acts on [this gene product]: 774 [CancerDrugsDB]
Binding partners, no direction known: ANAPC11 [BioGRID, HINT; PMID 17632060, 18662541, 24930963]; BFAR [HuRI, IntAct; PMID 32296183, 32814053]; BRCA1 [HINT, Lit-BM-17; PMID 17873885, 19712108, 21965653, 23246971]; DTX3 [HuRI, IntAct; PMID 25416956, 32296183]; MARCHF7 [HINT, HuRI, Lit-BM-17; PMID 16868077, 18410486, 19549727]; NEDD4L [BioGRID, HINT; PMID 17429078, 22496338]; PIAS4 [HPRD, SPIKE; PMID 15383276, 16713569]; RING1 [HuRI, IntAct; PMID 32296183, 32814053]; RNF2 [HINT, Lit-BM-17; PMID 11513855]; RNF5 [HuRI, IntAct; PMID 25416956, 32296183, 32814053]; SIAH1 [IntAct, SPIKE; PMID 19549727, 25416956]; TRIM27 [HuRI, IntAct; PMID 27107012, 32296183, 32814053]; TRIM31 [HuRI, IntAct; PMID 32296183, 32814053]; TRIM39 [HuRI, IntAct; PMID 32296183, 32814053]; TRIM5 [HuRI, IntAct; PMID 32296183, 32814053]; UBA1 [BioGRID, HINT; PMID 2265617, 8125920, 17597759, 27425610, 30097011, 30336976, 32101714, 35271311, 9857030]; UBA52 [DIP, HINT; PMID 16007098, 18264111, 35271311]; UBB [DIP, HINT; PMID 16007098, 18264111, 26592444, 30336976, 34397214, 35027744]; UBC [BioGRID, DIP, HINT, Lit-BM-17; PMID 20826778, 25799589, 16007098, 18264111, 16868077, 21281599, 22496338, 23105008, 24361330, 24882218, 24912152, 30336976, 32101714, 33576509, 34397214, 34642328, 35027744, 35271311, 8125920, 9857030, 11916981]; UBE2I [BioGRID, HINT; PMID 15723079, 18691969, 21098080, 21139563, 29773808]

Intercellular roles and location: intracellular

Target: UBE2K
Identifier: P61086
Protein name: Ubiquitin-conjugating enzyme E2 K